mRNA capping I (MetaCyc pathway; reactions matched in BKMS-react)

1. S-adenosyl-L-methionine + 5'-(5'-triphosphoguanosine)-(nucleotide)-[mRNA] = S-adenosyl-L-homocysteine + 5'-(N7-methyl 5'-triphosphoguanosine)-(ribonucleotide)-[mRNA]
   enzyme: mRNA (guanine-N7)-methyltransferase (EC 2.1.1.56) [Homo sapiens RNMT; Mus musculus Rnmt; Saccharomyces cerevisiae S288C ABD1; Arabidopsis thaliana At3g20650, At3g52210]
   note: natural substrates, nucleotide
   ids: MetaCyc MRNA-GUANINE-N7--METHYLTRANSFERASE-RXN
2. 5'-triphospho-ribonucleotide-[mRNA] + H2O = diphospho-5'-ribonucleotide-[mRNA] + phosphate + H+
   enzyme: mRNA 5'-phosphatase (EC 3.6.1.74) [Homo sapiens RNGTT; Mus musculus Rngtt; Saccharomyces cerevisiae S288C CET1, CTL1]
   note: natural substrates, nucleotide
   ids: MetaCyc RXN-21860
3. diphospho-5'-ribonucleotide-[mRNA] + GTP + H+ = 5'-(5'-triphosphoguanosine)-(nucleotide)-[mRNA] + diphosphate
   enzyme: mRNA guanylyltransferase (EC 2.7.7.50) [Homo sapiens RNGTT; Mus musculus Rngtt; Saccharomyces cerevisiae S288C CEG1]
   note: natural substrates, nucleotide
   ids: MetaCyc MRNA-GUANYLYLTRANSFERASE-RXN
Gene names in square brackets are Swiss-Prot proteins with that EC number.